WP4523 (SBML model, repository BiGCAT-UM/imd-pathway-curation)
Converted automatically from a diagram. The converter did not recognize some arrows, so a reaction below may stand for an inhibition or another kind of link.

Publication: PMID 8839934, PMID 9046958

The biosynthesis of steroid hormones is a difficult process in which Cholesterol is transformed into mineralocorticoids, glucocorticoids and sex hormones via a series of hydroxylation, oxidation and reduction steps. To better understand the molecular level of sexual organ maturation in humans, the classical pathway and the alternative pathway of this process are produced. The pathways produce the main steroid hormones in humans, namely Progestogen, Corticosteroids, Androgens and Estrogens. The classical pathway is meant to produce an important steroid called Androgen, which is a synthetic steroid hormone that regulates sexual development and the maintenance of the male sex organs via binding to androgen receptors. Next to the classical pathway of androgen synthesis, alternative pathways are known, such as [https://www.wikipathways.org/index.php/Pathway:WP4524].
For more information and details about Androgens and the diseases linked with this molecular pathway, please visit Chapter 37 of the book of Blau (ISBN 3642403360 (978-3642403361)) .
We have recently expanded this pathway with information from the Glucocorticoid and Mineralocorticoid Metabolism (previously captured in WP273; overlapping content is indicated with double borders for individual datanodes; information previously missing is added with dashed borders).
Mineralocorticoid (M) and glucocorticoid (G) receptors regulate transcription; either through 11-beta-hydroxysteroid dehydrogenase influencing aldosterone specificity on epithelial M-receptors or by modulcation of AP-1- and NF-kappa-B-induced transcription through G-receptors. Specifically for the first case, aldosterone resistance in an autosomal form (aka pseudohypoaldosteronism) is linked to loss-of-function in epithelical Na-channel subunits [http://www.annualreviews.org/doi/abs/10.1146/annurev.med.48.1.231].
[DataNode:aa2dc] Unknown attribute of node. Key: org.pathvisio.DoubleLineProperty; value: Double [DataNode:b0754] Unknown attribute of node. Key: org.pathvisio.DoubleLineProperty; value: Double [DataNode:b5b07] Unknown attribute of node. Key: org.pathvisio.DoubleLineProperty; value: Double [DataNode:b6cb0] Unknown attribute of node. Key: org.pathvisio.DoubleLineProperty; value: Double [DataNode:b8f6e] Unknown attribute of node. Key: org.pathvisio.DoubleLineProperty; value: Double [DataNode:bb620] Unknown attribute of node. Key: org.pathvisio.DoubleLineProperty; value: Double [DataNode:c7413] Unknown attribute of node. Key: org.pathvisio.DoubleLineProperty; value: Double [DataNode:c798c] Unknown attribute of node. Key: org.pathvisio.DoubleLineProperty; value: Double [DataNode:ce91d] Unknown attribute of node. Key: org.pathvisio.DoubleLineProperty; value: Double [DataNode:d4ecc] Unknown attribute of node. Key: org.pathvisio.DoubleLineProperty; value: Double [DataNode:d9a28] Unknown attribute of node. Key: org.pathvisio.DoubleLineProperty; value: Double [DataNode:ed90c] Unknown attribute of node. Key: org.pathvisio.DoubleLineProperty; value: Double [DataNode:f61fe] Unknown attribute of node. Key: org.pathvisio.DoubleLineProperty; value: Double [DataNode:f650a] Unknown attribute of node. Key: org.pathvisio.DoubleLineProperty; value: Double [DataNode:f980f] Unknown attribute of node. Key: org.pathvisio.DoubleLineProperty; value: Double [DataNode:ff573] Unknown attribute of node. Key: org.pathvisio.DoubleLineProperty; value: Double [LINE:id9b751809] Invalid interaction type. [LINE:id443b35e7] Invalid interaction type. [LINE:a6c77] Invalid interaction type. [STIMULATION:id6d9744e8] Invalid interaction type. [STIMULATION:ida693b3df] Invalid interaction type. [STIMULATION:idedb91888] Invalid interaction type. [STIMULATION:id793bfeb3] Invalid interaction type. [LINE:e7971] Invalid interaction type. [STIMULATION:id6dfb5aa5] Invalid interaction type. [ARROW:c63c2] Invalid interaction type "ARROW" as an output from reaction. [ARROW:d7aed] Invalid interaction type "ARROW" as an output from reaction. [ARROW:bf5dd] Invalid interaction type "ARROW" as an output from reaction. [ARROW:ddf14] Invalid interaction type "ARROW" as an output from reaction. [ARROW:ce25f] Invalid interaction type "ARROW" as an output from reaction. [ARROW:cce0b] Invalid interaction type "ARROW" as an output from reaction. [ARROW:f5175] Invalid interaction type "ARROW" as an output from reaction. [ARROW:caf04] Invalid interaction type "ARROW" as an output from reaction. [ARROW:af923] Invalid interaction type "ARROW" as an output from reaction. [ARROW:b9820] Invalid interaction type "ARROW" as an output from reaction. [ARROW:a7687] Invalid interaction type "ARROW" as an output from reaction. [ARROW:e892d] Invalid interaction type "ARROW" as an output from reaction. [ARROW:abc37] Invalid interaction type "ARROW" as an output from reaction. [ARROW:a95f9] Invalid interaction type "ARROW" as an output from reaction. [Label:d96a9] Label cannot be part of reaction. Tranforming to Unknown [Label:ed238] Label cannot be part of reaction. Tranforming to Unknown [Label:fee36] Label cannot be part of reaction. Tranforming to Unknown [Label:b251f] Label cannot be part of reaction. Tranforming to Unknown [Label:f667a] Label cannot be part of reaction. Tranforming to Unknown [Label:d998f] Label cannot be part of reaction. Tranforming to Unknown [Label:c1aa1] Label cannot be part of reaction. Tranforming to Unknown [Label:db8e2] Label cannot be part of reaction. Tranforming to Unknown [Label:cc1ec] Label cannot be part of reaction. Tranforming to Unknown [Label:e4a7b] Label cannot be part of reaction. Tranforming to Unknown [Label:d99f0] Label cannot be part of reaction. Tranforming to Unknown [Label:aade3] Label cannot be part of reaction. Tranforming to Unknown [Label:fc009] Label cannot be part of reaction. Tranforming to Unknown [Label:fe487] Label cannot be part of reaction. Tranforming to Unknown [Label:e995c] Label cannot be part of reaction. Tranforming to Unknown [Label:dac7f] Label cannot be part of reaction. Tranforming to Unknown [UnknownPositiveInfluenceReaction:d4c61] Reaction should contain only one reactant and one product. [UnknownPositiveInfluenceReaction:idbc65fc0e] Reaction should contain only one reactant and one product. [UnknownPositiveInfluenceReaction:id7e514711] Reaction should contain only one reactant and one product. [BiopaxReference:b0e] Publication type is not supported.


Species
- 3-beta-HSD: symbol species_0; initial 0; Ensembl ENSG00000203859
- 18-hydroxycorticosterone: symbol species_1; initial 0; CHEBI:16485
- POR: symbol species_2; initial 0; UniProt P16435 POR
- 11b,17a 21-Trihydroxy-5b
Pregnane 3,20-dione: symbol species_3; initial 0; cas 1482-50-4. AKA 11-BETA,17-ALPHA,21-TRIHYDROXY-5-BETA-PREGNANE-3,20-DIONE
- Urocortisol: symbol species_4; initial 0; PubChem 5864. AKA Tetrahydrocortisol
- 5-alpha-Reductase2: symbol species_5; initial 0; Ensembl ENSG00000277893
- bdaf6: symbol species_6; initial 0
- Pregnenolone: symbol species_7; initial 0; CHEBI:16581
- 3a-Hydroxy-
steroid Dh: symbol species_8; initial 0; EC 1.1.1.50. SPs:DIDH RAT
- Cortisol: symbol species_9; initial 0
- Androstenedione: symbol species_10; initial 0; CHEBI:16422
- Cholesterol 
Biosynthesis: symbol species_11; initial 0
- NADPH: symbol species_12; initial 0; CHEBI:57783
- HSD3B2: symbol species_13; initial 0; GeneID 3284
- Pregnanediol: symbol species_14; initial 0; cas 80-92-2
- P450c17: symbol species_15; initial 0; Ensembl ENSG00000148795
- 3-beta-
HSD: symbol species_16; initial 0; Ensembl ENSG00000203859
- ba05f: symbol species_17; initial 0
- 5-alpha-reductase type II deficiency: symbol species_18; initial 0; OMIM:264600
- 17-hydroxypregnenolone: symbol species_19; initial 0; CHEBI:28750
- 17-beta-HSD3: symbol species_20; initial 0; Ensembl ENSG00000130948
- 20b-Hydroxy-
steroid Dh: symbol species_21; initial 0; EC 1.1.1.53. 1.1.1.53, similiar SP:2BHD STREX
- Glucuronides: symbol species_22; initial 0; CHEBI:26763
- Cholesterol: symbol species_23; initial 0; CHEBI:16113
- HSD3B1: symbol species_24; initial 0; GeneID 3283
- Cortisone: symbol species_25; initial 0; CHEBI:16962
- NADP+: symbol species_26; initial 0; CHEBI:58349
- Cortisone 
beta-reductase: symbol species_27; initial 0; EC 1.3.1.3. 1.3.1.3
- Steroid Hormone Signaling: symbol species_28; initial 0
- Progesterone: symbol species_29; initial 0; CHEBI:17026
- Aldosterone: symbol species_30; initial 0; CHEBI:27584
- P450c17: symbol species_31; initial 0; Ensembl ENSG00000148795
- 11beta-HSD1: symbol species_32; initial 0; Ensembl ENSG00000117594. Reference study in mice [PMID:9405715]
- Cortolone: symbol species_33; initial 0; cas 516-42-7
- STAR: symbol species_34; initial 0; Ensembl ENSG00000147465
- Corticosterone 
Methyl Oxidase: symbol species_35; initial 0; Ensembl ENSG00000179142
- P450 oxidoreductase deficiency: symbol species_36; initial 0; OMIM:613571
- Dihydrotestosterone: symbol species_37; initial 0; CHEBI:16330
- P450Aro: symbol species_38; initial 0; Ensembl ENSG00000137869
- 17-hydroxyprogesterone: symbol species_39; initial 0; CHEBI:17252
- Aromatase deficiency: symbol species_40; initial 0; OMIM:613546
- 3B-OH-delta-
Steroid Dh: symbol species_41; initial 0; EC 1.1.1.145
- Oestradiol: symbol species_42; initial 0; CHEBI:16469
- 3a,11b,21-Trihydroxy-20-
Oxo-5b-Pregnan-18-al: symbol species_43; initial 0; PubChem 44263346
- 11-Deoxycortisol: symbol species_44; initial 0; CHEBI:28324
- 3-beta-HSD 
type II deficiency: symbol species_45; initial 0; OMIM:201810
- Apparent mineralocorticoid excess: symbol species_46; initial 0; OMIM:218030
- Urocortisone: symbol species_47; initial 0; PubChem 5754
- 5b-Pregnane-3,20-dione: symbol species_48; initial 0; PubChem 92745
- 11b, 21-Dihydroxy-3,20-
5b-Pregnan-18-al: symbol species_49; initial 0; PubChem 44263338
- P450scc: symbol species_50; initial 0; Ensembl ENSG00000140459. also known as CYP11A1 Type your comment here
- Corticosterone 
18-Monooxy: symbol species_51; initial 0; EC 1.14.15.5. EC number: 1.14.15.5
- 3-beta-HSD type II deficiency: symbol species_52; initial 0; OMIM:201810
- 21-Hydroxylase deficiency: symbol species_53; initial 0; OMIM:201910
- Oestrogen resistance: symbol species_54; initial 0; OMIM:615363
- 3-Oxo-5b-
Steroid Dh: symbol species_55; initial 0; UniProt 3O5B
- (11)-Deoxycorticosterone: symbol species_56; initial 0; CHEBI:16973
- 11beta-HSD2: symbol species_57; initial 0; Ensembl ENSG00000176387
- P450c11: symbol species_58; initial 0; Ensembl ENSG00000160882
- DHEA: symbol species_59; initial 0; CHEBI:28689
- a87fe: symbol species_60; initial 0
- H6PD: symbol species_61; initial 0; Ensembl ENSG00000049239. This enzyme produces NADPH which is neccessary for 11beta-HSD1 to convert cortisone into cortisol. Type your comment here
- 17-Alpha-hydroxylase / 17-lyase deficiency: symbol species_62; initial 0; OMIM:202110
- Cortisone reductase deficiency: symbol species_63; initial 0; OMIM:218030
- 17a,21-Dihydroxy-5b-17a,21-Dihydroxy
-5b-Pregnane-3,11,20-trione: symbol species_64; initial 0; PubChem 65554. aka 4,5beta-Dihydrocortisone
- HSD3B1: symbol species_65; initial 0; GeneID 3283
- Cytochrome b5: symbol species_66; initial 0; UniProt J3KNC7
- P450c21: symbol species_67; initial 0; Ensembl ENSG00000231852
- Lipoid adrenal hyperplasia: symbol species_68; initial 0; OMIM:201710
- Corticosterone: symbol species_69; initial 0; CHEBI:16827
- Cholesterol side-chain cleavage deficiency: symbol species_70; initial 0; OMIM:613743
- P450c17: symbol species_71; initial 0; Ensembl ENSG00000148795
- Testosterone: symbol species_72; initial 0; CHEBI:17347
- 11-beta-hydroxylase type I deficiency: symbol species_73; initial 0; OMIM:202010
- Corticosterone methyl 
oxidase deficiency: symbol species_74; initial 0; OMIM:124080
- 3a-OH-5b-Pregnane-20-one: symbol species_75; initial 0; PubChem 24779614
- c58ea: symbol species_76; initial 0
- Androgen Synthesis
 and Metabolism: symbol species_77; initial 0
- 17-beta-HSD deficiency: symbol species_78; initial 0; OMIM:264300?search=264300
- Progesterone resistance: symbol species_79; initial 0; OMIM:264080
- CYP11B2: symbol species_80; initial 0; GeneID 1585
- (R)20-hydroxy-
steroid Dh: symbol species_81; initial 0; EC 1.1.1.53. 1.1.1.53, similiar SP:2BHD STREX
- CYP11A1: symbol species_82; initial 0; GeneID 1583

Reactions
1. idd3f3507c (biochemical reaction): Progesterone => (11)-Deoxycorticosterone
   catalyst: P450c21
2. fcb11 (biochemical reaction): 5b-Pregnane-3,20-dione => 3a-OH-5b-Pregnane-20-one
   catalyst: 3a-Hydroxy-
steroid Dh
3. ide5c0d2f2 (biochemical reaction): DHEA => Androstenedione + 3-beta-HSD type II deficiency
   catalyst: 3-beta-HSD
4. idbc65fc0e: 17-hydroxyprogesterone => Androstenedione
   catalyst: P450c17 (species_31)
   rhea 14754
5. e716b (catalysis): 3a,11b,21-Trihydroxy-20-
Oxo-5b-Pregnan-18-al => Glucuronides
6. id408f3c79 (catalysis): Progesterone => Progesterone resistance
7. d4c61: Cortisol => 11b,17a 21-Trihydroxy-5b
Pregnane 3,20-dione
   catalyst: Cortisone 
beta-reductase
8. id6c5646af (biochemical reaction): 17-hydroxypregnenolone => 17-hydroxyprogesterone + 3-beta-HSD type II deficiency
   catalysts: bdaf6, 3-beta-
HSD
   rhea 24077
9. idacecac07 (biochemical reaction): 17-hydroxypregnenolone => DHEA
   catalyst: c58ea
   rhea 50245
10. id65d57b6c (biochemical reaction): 17-hydroxyprogesterone => 17-hydroxypregnenolone
   catalyst: bdaf6
11. id3ce16c65 (biochemical reaction): 11-Deoxycortisol => Cortisol + 11-beta-hydroxylase type I deficiency
   catalysts: CYP11B2, P450c11
   rhea 15630, PMID 13211659
12. id76eef3b9 (biochemical reaction): Androstenedione => Testosterone + 17-beta-HSD deficiency
   catalyst: 17-beta-HSD3
   rhea 14983, PMID 16216911
13. id899b1e3c (biochemical reaction): Aldosterone => 11b, 21-Dihydroxy-3,20-
5b-Pregnan-18-al
   catalyst: 3-Oxo-5b-
Steroid Dh
14. id9f130f49 (biochemical reaction): (11)-Deoxycorticosterone => Corticosterone + 11-beta-hydroxylase type I deficiency
   catalysts: P450c11, CYP11B2
   rhea 15630, PMID 13211659
15. fcc6a (catalysis): STAR => Lipoid adrenal hyperplasia
16. id6d9744e8: POR => P450c17 (species_71)
17. a6c77: 17-hydroxyprogesterone <=> Androgen Synthesis
 and Metabolism
18. id4f0e47d2 (biochemical reaction): Cortisone => 17a,21-Dihydroxy-5b-17a,21-Dihydroxy
-5b-Pregnane-3,11,20-trione
   catalyst: Cortisone 
beta-reductase
19. idd78e11ba (biochemical reaction): Pregnenolone => 17-hydroxypregnenolone
   catalyst: P450c17 (species_71)
   rhea 50237
20. e6ebf (catalysis): POR => P450 oxidoreductase deficiency
21. fdacc (catalysis): P450c17 (species_31) => 17-Alpha-hydroxylase / 17-lyase deficiency
22. c944f (biochemical reaction): 11b, 21-Dihydroxy-3,20-
5b-Pregnan-18-al => 3a,11b,21-Trihydroxy-20-
Oxo-5b-Pregnan-18-al
   catalyst: 3a-Hydroxy-
steroid Dh
23. id443b35e7: 17-hydroxypregnenolone <=> Androgen Synthesis
 and Metabolism
24. cb0a0 (biochemical reaction): Urocortisol => Cortisol
   catalyst: (R)20-hydroxy-
steroid Dh
25. id9b751809: Cholesterol 
Biosynthesis <=> Cholesterol
26. id72757710 (biochemical reaction): Testosterone => Dihydrotestosterone + 5-alpha-reductase type II deficiency
   catalyst: 5-alpha-Reductase2
   rhea 54385, PMID 10898110
27. e7971: Progesterone <=> Steroid Hormone Signaling
28. id2a64001c (biochemical reaction): 3a-OH-5b-Pregnane-20-one => Pregnanediol
   catalyst: 20b-Hydroxy-
steroid Dh
29. a712b (catalysis): P450c21 => 21-Hydroxylase deficiency
30. idedb91888: POR => P450c17 (species_15)
31. id793bfeb3: POR => P450c21
32. d912b (catalysis): P450c17 (species_71) => 17-Alpha-hydroxylase / 17-lyase deficiency
33. id75cc7654 (catalysis): Oestradiol => Oestrogen resistance
34. ed696 (catalysis): Urocortisone => Glucuronides
35. a5d22 (catalysis): POR => P450 oxidoreductase deficiency
36. id6ff5899a (biochemical reaction): NADP+ => NADPH
   catalyst: H6PD
37. ida693b3df: POR => P450c17 (species_31)
38. idad8045a6 (biochemical reaction): Cholesterol => Pregnenolone + Lipoid adrenal hyperplasia + Cholesterol side-chain cleavage deficiency
   catalysts: a87fe, CYP11A1
   rhea 35740, PMID 21636783
39. ce0c7 (biochemical reaction): Urocortisone => Cortolone
   catalyst: (R)20-hydroxy-
steroid Dh
40. a895f (catalysis): Urocortisol => Glucuronides
41. f37b8 (catalysis): Cortisol => Glucuronides
42. ide4e50ef4 (biochemical reaction): Progesterone => 17-hydroxyprogesterone
   catalyst: P450c17 (species_71)
   rhea 46309
43. id76fd2d3d (biochemical reaction): 11b,17a 21-Trihydroxy-5b
Pregnane 3,20-dione => Urocortisol
   catalyst: 3a-Hydroxy-
steroid Dh
44. id6dfb5aa5: H6PD => 11beta-HSD1
45. id7e514711: Progesterone => 5b-Pregnane-3,20-dione
   catalyst: 3-Oxo-5b-
Steroid Dh
46. idf7ba2d00 (biochemical reaction): Cortisol => Cortisone + Apparent mineralocorticoid excess
   catalyst: 11beta-HSD2
   rhea 53117, PMID 12788846
47. dd781 (catalysis): Cortolone => Glucuronides
48. id4f45c808 (biochemical reaction): 17-hydroxyprogesterone => 11-Deoxycortisol
   catalyst: P450c21
49. c64cf (biochemical reaction): 17a,21-Dihydroxy-5b-17a,21-Dihydroxy
-5b-Pregnane-3,11,20-trione => Urocortisone
   catalyst: 3a-Hydroxy-
steroid Dh
50. idf478372c (biochemical reaction): Cortisone + NADPH => Cortisol + Cortisone reductase deficiency
   catalyst: 11beta-HSD1
   rhea 11390, PMID 9405715
   Reference study in mice [PMID:9405715]
51. id14a2d5cb (catalysis): Pregnanediol => Glucuronides
52. dfc7f (catalysis): POR => P450 oxidoreductase deficiency
53. iddb51756e (biochemical reaction): Pregnenolone => Progesterone + 3-beta-HSD 
type II deficiency
   catalysts: 3-beta-HSD, ba05f
   rhea 24077, PMID 25322271
54. id637bafd1 (biochemical reaction): Testosterone => Oestradiol + Aromatase deficiency
   catalyst: P450Aro
   rhea 38192, PMID 19129847
55. id69a11954 (biochemical reaction): 18-hydroxycorticosterone => Aldosterone + Corticosterone methyl 
oxidase deficiency
   catalyst: Corticosterone 
Methyl Oxidase
   rhea 50794, PMID 1594605
56. idb880c49 (biochemical reaction): Corticosterone => 18-hydroxycorticosterone + Corticosterone methyl 
oxidase deficiency
   catalysts: Corticosterone 
Methyl Oxidase, Corticosterone 
18-Monooxy
   rhea 11873, PMID 1594605